RHEA:81583: 2-amino-3-oxo-octadecane-1-sulfonate + NADPH + H(+) = 2-amino-3-hydroxy-octadecane-1-sulfonate + NADP(+)

Left side:
- 2-amino-3-oxo-octadecane-1-sulfonate: CHEBI:231946; formula C18H37NO4S, charge 0; SMILES CCCCCCCCCCCCCCCC(=O)[C@@H]([NH3+])CS(=O)(=O)[O-]
- NADPH [NADPH(4−)]: CHEBI:57783; formula C21H26N7O17P3, charge -4; SMILES NC(=O)C1=CN([C@@H]2O[C@H](COP(=O)([O-])OP(=O)([O-])OC[C@H]3O[C@@H](n4cnc5c(N)ncnc54)[C@H](OP(=O)([O-])[O-])[C@@H]3O)[C@@H](O)[C@H]2O)C=CC1
- H(+) [hydron]: CHEBI:15378; formula H, charge 1; SMILES [H+]
Right side:
- 2-amino-3-hydroxy-octadecane-1-sulfonate: CHEBI:231948; formula C18H39NO4S, charge 0; SMILES CCCCCCCCCCCCCCCC(O)[C@@H]([NH3+])CS(=O)(=O)[O-]
- NADP(+) [NADP(3−)]: CHEBI:58349; formula C21H25N7O17P3, charge -3; SMILES NC(=O)c1ccc[n+]([C@@H]2O[C@H](COP(=O)([O-])OP(=O)([O-])OC[C@H]3O[C@@H](n4cnc5c(N)ncnc54)[C@H](OP(=O)([O-])[O-])[C@@H]3O)[C@@H](O)[C@H]2O)c1
Reaction SMILES (left to right): CCCCCCCCCCCCCCCC(=O)[C@@H]([NH3+])CS(=O)(=O)[O-].NC(=O)C1=CN([C@@H]2O[C@H](COP(=O)([O-])OP(=O)([O-])OC[C@H]3O[C@@H](N4C=NC5=C4N=CN=C5N)[C@H](OP(=O)([O-])[O-])[C@@H]3O)[C@@H](O)[C@H]2O)C=CC1.[H+]>>CCCCCCCCCCCCCCCC(O)[C@@H]([NH3+])CS(=O)(=O)[O-].NC(=O)C1=CC=C[N+]([C@@H]2O[C@H](COP(=O)([O-])OP(=O)([O-])OC[C@H]3O[C@@H](N4C=NC5=C4N=CN=C5N)[C@H](OP(=O)([O-])[O-])[C@@H]3O)[C@@H](O)[C@H]2O)=C1
Status: approved, chemically balanced.
Gene Ontology function: GO:0004090 carbonyl reductase (NADPH) activity
Specific form of: a secondary alcohol + NADP(+) = a ketone + NADPH + H(+) (RHEA:19257)

Literature: PMID:38948141
